probable sulfite or nitrite reductase (PA4130)

Organism: Pseudomonas aeruginosa PAO1
Location: Cytoplasmic
General function: oxidation-reduction process
Specific function: oxidoreductase activity, heme binding, iron-sulfur cluster binding